# Cobalamin regulon

Organism: Rhizobium leguminosarum bv. viciae 3841
Source: RegPrecise 3
Regulator type: RNA regulatory element
Size: 8 genes in 3 operons
Method: comparative genomics reconstruction; positions are relative to the first gene's start codon

Regulated operons:
Operon nrdH-nrdI-nrdE-nrdF
  Element: TACCATATCTAGTGT... at -507 (score 111.2)
  nrdH (RL4261): Glutaredoxin-like protein NrdH, required for reduction of Ribonucleotide reductase class Ib
  nrdI (RL4260): Ribonucleotide reduction protein NrdI
  nrdE (RL4259): Ribonucleotide reductase of class Ib (aerobic), alpha subunit (EC 1.17.4.1)
  nrdF (RL4258): Ribonucleotide reductase of class Ib (aerobic), beta subunit (EC 1.17.4.1)
Operon btuF-btuC-btuD
  Element: CGACGTAACTGGGCG... at -435 (score 102.6)
  btuF (RL3052): Vitamin B12 ABC transporter, B12-binding component BtuF
  btuC (RL3051): Vitamin B12 ABC transporter, permease component BtuC
  btuD (RL3050): Vitamin B12 ABC transporter, ATPase component BtuD
Operon bluB
  Element: TGAAATAGATGCGCC... at -279 (score 101.4)
  bluB (RL2681): Cobalamin biosynthesis protein BluB @ 5,6-dimethylbenzimidazole synthase, flavin destructase family

Biological process: Cobalamin biosynthesis
Effector: Adenosylcobalamin
Regulator family: RF00174
Regulog: Cobalamin - Rhizobiales
